MNXR207198: reaction in the MetaNetX namespace

Reaction: L-proline (MNXM114) [side 1] + L-citrulline (MNXM1582139) [side 2] + Na(+) (MNXM27) [side 1] = L-proline (MNXM114) [side 2] + L-citrulline (MNXM1582139) [side 1] + Na(+) (MNXM27) [side 2]
Mass and charge balanced. Transport between compartments.
Compounds:
- L-proline (MNXM114; chebi:60039), C5H9NO2, charge 0, SMILES O=C([O-])[C@@H]1CCC[NH2+]1
- L-citrulline (MNXM1582139; vmhM:citr_L), C6H13N3O3, charge 0, SMILES NC(=O)NCCC[C@H]([NH3+])C(=O)[O-]
- Na(+) (MNXM27; chebi:29101), Na, charge 1, SMILES [Na+]

The same reaction in each source database:
- VMH r1966: Sodium [extracellular] + L-citrulline [cytosol] + L-proline [extracellular] => Sodium [cytosol] + L-proline [cytosol] + L-citrulline [extracellular]
